MNXR143265: Phosphatidate phosphatase

Reaction: Phosphatidate (Saureus) (MNXM91010) + 50 H2O (WATER) = 1,2-Daicylglycerol (Saureus) (MNXM91042) + 50 phosphate (MNXM9)
Not balanced or not checked.
Compounds:
- Phosphatidate (Saureus) (MNXM91010; biggM:pa_SA)
- H2O (WATER; mnx:WATER), H2O, charge 0, SMILES [H]O[H]
- 1,2-Daicylglycerol (Saureus) (MNXM91042; biggM:12dgr_SA)
- phosphate (MNXM9; chebi:43474), HO4P, charge -2, SMILES [H]OP(=O)([O-])[O-]

The same reaction in each source database:
- BiGG PAPA_SA (Phosphatidate phosphatase): Phosphate + 0.02 1,2-Daicylglycerol (Saureus) = H2O H2O + 0.02 Phosphatidate (Saureus)
- ModelSEED rxn10871 (Phosphatidate phosphatase; PAPA_SA): H2O + 0.02 phosphatidate (Saureus) = Phosphate + 0.02 1,2-Daicylglycerol (Saureus)
